Kinetic measurements of one enzymatic reaction
Streptomyces cattleya: adenosyl-fluoride synthase (EC 2.5.1.63), flA (Q70GK9). Source: Isolation and characterisation of 5`-fluorodeoxyadenosine synthase, a fluorination enzyme from Streptomyces cattleya (PMID 12860396).
  - forward direction; pH 7.8, 37 °C; Vmax 2.133e-05 ± 1.5e-06 katal g^-1, concentration(S-Adenosyl-L-methionine) 0.0001 to 0.0006 M, Km(S-Adenosyl-L-methionine) 0.00042 ± 5e-05 M, concentration(F-) 0.005 M
  - forward direction; pH 7.8, 37 °C; concentration(F-) 0.0025 to 0.015 M, Vmax 2.65e-05 ± 2.167e-06 katal g^-1, Km(F-) 0.00856 ± 0.00052 M, concentration(S-Adenosyl-L-methionine) 0.0002 M
  - forward direction; inhibited by S-Adenosyl-L-homocysteine; rate law Competitive inhibition; pH 7.8, 37 °C; concentration(S-Adenosyl-L-homocysteine) 0.0004 M, Ki(S-Adenosyl-L-homocysteine) 2.9e-05 M, concentration(S-Adenosyl-L-methionine) 0.0004 M, concentration(F-) 0.01 M

Reaction: F- + S-Adenosyl-L-methionine <-> L-Methionine + 5'-Fluoro-5'-deoxyadenosine (SABIO-RK)
KEGG Reaction: R09637
MetaNetX Reaction: MNXR113052
Rhea Reaction: 16662 16661 16664 16663
MetaCyc Reaction: 2.5.1.63-RXN